Subunit: PCSK9
Organism: Homo sapiens

Complexes listed under this subunit:
- Q7Z3Y4, PCSK9 x2 [PDB; PDB:5vl7]
- A0A075B5G3 x2, PCSK9 x4 [PDB; PDB:4ov6]
- PCSK9 x2 [PDB; PDB:8fvm, PDB:8fpo, PDB:6u38, PDB:8fvn, PDB:8fvq, PDB:6u36, PDB:2p4e, PDB:6u2n]
- LDLR-PCSK9 complex: LDLR, PCSK9 x2 [ComplexPortal, PDB; PMID 22081141, 24440079, 14755292, 17452316, 18250299; PDB:2w2q, PDB:3p5b, PDB:3gcx, PDB:2w2p, PDB:2w2o, PDB:3m0c, PDB:4ne9, PDB:3bps]